Pathway: Secondary metabolite biosynthesis
Organism: Metarhizium rileyi (Nomuraea rileyi)

Class: Secondary metabolite biosynthesis

Member: Peramine synthetase ppzA, gene ppzA, UniProt A0A166YZW0, EC 2.3.2.-
  (S)-1-pyrroline-5-carboxylate + L-arginine + S-adenosyl-L-methionine + 2 ATP => peramine + 2 AMP + S-adenosyl-L-homocysteine + 2 diphosphate + H2O + 2 H(+) [RHEA:82151] PMID:30452111
  Cofactors: pantetheine 4'-phosphate
  Function: Nonribosomal peptide synthetase; part of the gene cluster that mediates the biosynthesis of pyrrolopyrazines, secondary metabolites showing insecticidal activity (PubMed:30452111). The single multifunctional NRPS ppzA is responsible for the biosynthesis of peramine (PubMed:30452111). The condensation domain of ppzA is proposed to catalyze formation of a peptide bond between 1-pyrroline-5-carboxylate and arginine. The methylation domain of ppzA would catalyze the N-methylation of the alpha-amino group of arginine. The reductase domain is proposed to be responsible for reduction of the thioester and the cyclization to form an iminium ion resulting in release from the peptide synthetase. Deprotonation of this intermediate and oxidation of the pyrroline ring would give rise to peramine. This final oxidation to give the pyrrole functionality may be spontaneous (By similarity). In Epichloe species that produce only peramine, the peramine synthetase gene is not localized in a gene cluster, in contrast to Metarhizium species that contain additional pyrrolopyrazine biosynthesis genes. The 2-oxoglutarate-Fe(II) type oxidoreductase ppzC hydroxylates peramine to yield the newly identified compound 8-hydroxyperamine whereas ppzD converts L-proline into trans-4-hydroxy-L-proline, a precursor of peramine biosynthesis (By similarity).
  Evidence for the pathway: experimental (PMID:30452111)
Member: 2-oxoglutarate-Fe(II) type oxidoreductase ppzC, gene ppzC, UniProt A0A166YZY9, EC 1.14.11.-
  peramine + 2-oxoglutarate + O2 => 8-hydroxyperamine + succinate + CO2 [RHEA:82167]
  Cofactors: Fe(2+)
  Evidence for the pathway: curator inference (PMID:30452111)
Member: 2-oxoglutarate-Fe(II) type oxidoreductase ppzD, gene ppzD, UniProt A0A166YZY4, EC 1.14.11.-, 1.14.11.57
  L-proline + 2-oxoglutarate + O2 => trans-4-hydroxy-L-proline + succinate + CO2 [RHEA:51508]
  L-proline + 2-oxoglutarate + O2 => trans-3-hydroxy-L-proline + succinate + CO2 [RHEA:82159]
  D-proline + 2-oxoglutarate + O2 => cis-4-hydroxy-D-proline + succinate + CO2 [RHEA:82163]
  Cofactors: Fe(2+)
  Function: 2-oxoglutarate-Fe(II) type oxidoreductase; part of the gene cluster that mediates the biosynthesis of pyrrolopyrazines, secondary metabolites showing insecticidal activity (PubMed:30452111). Within the pathway, ppzD converts L-proline into trans-4-hydroxy-L-proline as a major product, yielding a key precursor for peramine biosynthesis. PpzD is also able to convert L-proline into trans-3-hydroxy-L-proline (By similarity). The single multifunctional NRPS ppzA is sufficient to produce peramine via condensation of 1-pyrroline-5-carboxylate and arginine, N-methylation of the alpha-amino group of arginine and reduction of the thioester and the cyclization to form an iminium ion resulting in release from the peptide synthetase. Deprotonation of this intermediate and oxidation of the pyrroline ring would give rise to peramine (By similarity). In Epichloe species that produce only peramine, the peramine synthetase gene is not localized in a gene cluster, in contrast to Metarhizium species that contain additional pyrrolopyrazine biosynthesis genes. The 2-oxoglutarate-Fe(II) type oxidoreductase ppzC hydroxylates peramine to yield the newly identified compound 8-hydroxyperamine whereas ppzD converts L-proline into trans-4-hydroxy-L-proline, a precursor of peramine biosynthesis (By similarity).
  Evidence for the pathway: curator inference (PMID:30452111)
Member: Cytochrome P450 monooxygenase ppzE, gene ppzE, UniProt A0A166YZU9, EC 1.-.-.-
  Cofactors: heme
  Location: Membrane; Single-pass membrane protein
  Function: Cytochrome P450 monooxygenase; part of the gene cluster that mediates the biosynthesis of pyrrolopyrazines, secondary metabolites showing insecticidal activity (PubMed:30452111). The role of ppzE within the pathway has still to be determined (By similarity). The single multifunctional NRPS ppzA is sufficient to produce peramine via condensation of 1-pyrroline-5-carboxylate and arginine, N-methylation of the alpha-amino group of arginine and reduction of the thioester and the cyclization to form an iminium ion resulting in release from the peptide synthetase. Deprotonation of this intermediate and oxidation of the pyrroline ring would give rise to peramine (By similarity). In Epichloe species that produce only peramine, the peramine synthetase gene is not localized in a gene cluster, in contrast to Metarhizium species that contain additional pyrrolopyrazine biosynthesis genes. The 2-oxoglutarate-Fe(II) type oxidoreductase ppzC hydroxylates peramine to yield the newly identified compound 8-hydroxyperamine whereas ppzD converts L-proline into trans-4-hydroxy-L-proline, a precursor of peramine biosynthesis (By similarity).
  Evidence for the pathway: curator inference (PMID:30452111)
Member: Sulfotransferase ppzF, gene ppzF, UniProt A0A166YZT6, EC 2.8.2.-
  Function: Sulfotransferase; part of the gene cluster that mediates the biosynthesis of pyrrolopyrazines, secondary metabolites showing insecticidal activity (PubMed:30452111). The role of ppzF within the pathway has still to be determined (By similarity). The single multifunctional NRPS ppzA is sufficient to produce peramine via condensation of 1-pyrroline-5-carboxylate and arginine, N-methylation of the alpha-amino group of arginine and reduction of the thioester and the cyclization to form an iminium ion resulting in release from the peptide synthetase. Deprotonation of this intermediate and oxidation of the pyrroline ring would give rise to peramine (By similarity). In Epichloe species that produce only peramine, the peramine synthetase gene is not localized in a gene cluster, in contrast to Metarhizium species that contain additional pyrrolopyrazine biosynthesis genes. The 2-oxoglutarate-Fe(II) type oxidoreductase ppzC hydroxylates peramine to yield the newly identified compound 8-hydroxyperamine whereas ppzD converts L-proline into trans-4-hydroxy-L-proline, a precursor of peramine biosynthesis (By similarity).
  Evidence for the pathway: curator inference (PMID:30452111)
Member: Cytochrome P450 monooxygenase ppzG, gene ppzG, UniProt A0A166YZR3, EC 1.-.-.-
  Cofactors: heme
  Function: Cytochrome P450 monooxygenase; part of the gene cluster that mediates the biosynthesis of pyrrolopyrazines, secondary metabolites showing insecticidal activity (PubMed:30452111). The role of ppzG within the pathway has still to be determined (By similarity). The single multifunctional NRPS ppzA is sufficient to produce peramine via condensation of 1-pyrroline-5-carboxylate and arginine, N-methylation of the alpha-amino group of arginine and reduction of the thioester and the cyclization to form an iminium ion resulting in release from the peptide synthetase. Deprotonation of this intermediate and oxidation of the pyrroline ring would give rise to peramine (By similarity). In Epichloe species that produce only peramine, the peramine synthetase gene is not localized in a gene cluster, in contrast to Metarhizium species that contain additional pyrrolopyrazine biosynthesis genes. The 2-oxoglutarate-Fe(II) type oxidoreductase ppzC hydroxylates peramine to yield the newly identified compound 8-hydroxyperamine whereas ppzD converts L-proline into trans-4-hydroxy-L-proline, a precursor of peramine biosynthesis (By similarity).
  Evidence for the pathway: curator inference (PMID:30452111)
